IDH3G: innate immunity interactions
Curated in InnateDB. Organism: Homo sapiens.

ADRB2 physically associates with IDH3G (physical association). coimmunoprecipitation, epithelial cell, embryonic kidney cell line, PMID 23798571